Type: small molecule
Organism: Homo sapiens

Targets:
1. [this small molecule] up-regulates the activity of P2RY11 by chemical activation. PMID 31160049
2. [this small molecule] up-regulates the activity of P2RY2 by chemical activation. PMID 31160049
3. [this small molecule] up-regulates the activity of P2RY4 by chemical activation. PMID 31160049
4. [this small molecule] up-regulates the quantity of 2'-3'-cGAMP(2-) (small molecule) as its precursor. PMID 23258413
5. [this small molecule] up-regulates the quantity of ADP(3-) (small molecule) as its precursor. PMID 19286649, PMID 10101268

Regulator: ATP(4-)
Identifier: CHEBI:30616